Proposed riboflavin catabolic pathway
Vitamin B2 Catabolism: Nature’s
Route from Riboflavin to Acetoacetate and Pyruvate. Sreyashi Sinha, et al. ACS Cent Sci. 2025 Nov 20;11(12). PMC12746152, F12

Proposed riboflavin catabolic pathway. Red denotes enzymes in M. maritypicum, while blue denotes enzymes in N. simplex
